Causal activity model. Organism: Danio rerio.

1. activity of hspd1 [mutant phenotype: PMID 28936359]
   is causally upstream of or within step 2 (regulation of cell population proliferation) [mutant phenotype: PMID 28936359]

2. regulation of cell population proliferation
   part of: neuromast regeneration [PMID 28936359]

3. activity of hspd1 [mutant phenotype: PMID 28936359]
   is causally upstream of or within step 4 (regulation of cell population proliferation) [mutant phenotype: PMID 28936359]

4. regulation of cell population proliferation
   part of: fin regeneration [PMID 28936359]

5. activity of hspd1 [mutant phenotype: PMID 28936359]
   is causally upstream of or within step 6 (regulation of neutrophil chemotaxis) [mutant phenotype: PMID 28936359]

6. regulation of neutrophil chemotaxis
   part of: inflammatory response to wounding [PMID 28936359]

Gene products: hspd1

Model: ZDB-PUB-170926-14